TAF8
Organism: Homo sapiens
Modification: acetylation
Protein name: Transcription initiation factor TFIID subunit 8

Substrates and sites (the sources may list a subunit or partner of the modifying enzyme):
- H3-3B: Lys10 [SIGNOR; PMID 34811519]; Lys15 [SIGNOR; PMID 34811519]
- H3-4: Lys10 [SIGNOR; PMID 34811519]; Lys15 [SIGNOR; PMID 34811519]
- H3-5: Lys10 [SIGNOR; PMID 34811519]; Lys15 [SIGNOR; PMID 34811519]
- H3-7: Lys10 [SIGNOR; PMID 34811519]; Lys15 [SIGNOR; PMID 34811519]
- H3C13: Lys10 [SIGNOR; PMID 34811519]; Lys15 [SIGNOR; PMID 34811519]
- H3C3: Lys10 [SIGNOR; PMID 34811519]; Lys15 [SIGNOR; PMID 34811519]
- H3Y1: Lys10 [SIGNOR; PMID 34811519]
- H3Y2: Lys10 [SIGNOR; PMID 34811519]